A biosynthetic gene cluster
Organism: Streptomyces sp. Sp080513GE-23 (NCBI taxon 630397)
Biosynthetic class: NRPS, Type I
Locus: AB902962.1
Annotation: completeness unknown, quality questionable.

Genes, in cluster order
BAP16682.1 (368 aa, + strand): metalloprotease
fmoR1 (BAP16683.1; 289 aa, + strand): SARP family transcriptional regulator. predicted role: regulatory
fmoA1 (BAP16684.1; 588 aa, + strand): nonribosomal peptide synthetase. predicted role: biosynthetic; domain order AMP-binding - PCP
fmoB (BAP16685.1; 246 aa, + strand): thioesterase. predicted role: biosynthetic, additional; domain order Thioesterase
fmoC (BAP16686.1; 398 aa, + strand): cytochrome P450 monooxygenase. predicted role: biosynthetic, additional; domains p450
fmoD (BAP16687.1; 550 aa, + strand): tryptophan 6-halogenase. predicted role: biosynthetic, additional; domains Trp_halogenase
fmoE (BAP16688.1; 177 aa, + strand): flavin reductase. predicted role: biosynthetic, additional
fmoA2 (BAP16689.1; 1496 aa, + strand): nonribosomal peptide synthetase. predicted role: biosynthetic; domain order AMP-binding - PCP - Heterocyclization
fmoF (BAP16690.1; 218 aa, + strand): hypothetical protein
fmoG (BAP16691.1; 423 aa, - strand): integral membrane ion antiporter. predicted role: transport
fmoH (BAP16692.1; 407 aa, - strand): alanine/alpha-methylserine hydroxymethyltransferase
fmoA3 (BAP16693.1; 1127 aa, - strand): nonribosomal peptide synthetase. predicted role: biosynthetic; domain order Heterocyclization - AMP-binding - PCP
fmoI (BAP16694.1; 490 aa, + strand): aldehyde dehydrogenase. predicted role: biosynthetic, additional; domains Aldedh
fmoJ (BAP16695.1; 246 aa, - strand): esterase. predicted role: biosynthetic, additional; domains Abhydrolase_6
fmoR2 (BAP16696.1; 323 aa, + strand): transcriptional regulator
fmoA4 (BAP16697.1; 1459 aa, - strand): nonribosomal peptide synthetase. predicted role: biosynthetic; domain order Condensation_LCL - AMP-binding - PCP
fmoK (BAP16698.1; 487 aa, - strand): transmembrane transporter. predicted role: transport
fmoA5 (BAP16699.1; 1868 aa, - strand): nonribosomal peptide synthetase. predicted role: biosynthetic; domain order Condensation_LCL - PCP - Thioesterase - Thioesterase - AMP-binding - PCP
fmoL (BAP16700.1; 390 aa, - strand): hypothetical protein
fmoM (BAP16701.1; 364 aa, - strand): L-Threonine aldolase. domain order Beta_elim_lyase
fmoR3 (BAP16702.1; 306 aa, - strand): LysR family transcriptional regulator. predicted role: regulatory
BAP16703.1 (148 aa, - strand): hypothetical protein
BAP16704.1 (140 aa, - strand): endoribonuclease L-PSP family protein
BAP16705.1 (386 aa, - strand): Acyl-CoA dehydrogenase. predicted role: biosynthetic, additional; domains Acyl-CoA_dh_N, Acyl-CoA_dh_M, Acyl-CoA_dh_1

Assembly line
Modules named Unk have no recorded position, so they may be out of order or listed twice.
Module Unk01 on fmoA1 (NRPS type1): adenylation selecting tryptophan, 6-chlorotryptophan [ATP-PPi exchange assay [doi:10.1016/j.chembiol.2014.06.004]]
Module Unk02 on fmoA2 (NRPS type1): adenylation selecting 4-hydroxyindole-3-carboxylic acid
Module Unk03 on fmoA3 (NRPS type1): adenylation selecting 2-methylserine
Module Unk04 on fmoA4 (NRPS type1): adenylation selecting D-alanine
Module Unk05 on fmoA5 (NRPS type1): adenylation selecting serine

References: PMID 25041948, doi:10.1016/j.chembiol.2014.06.004

This cluster makes JBIR-34, JBIR-35 (MIBiG BGC0000376).

Compounds
JBIR-34: C21H25ClN4O7, 480.1412 Da; SMILES C[C@@H](NC(=O)[C@@]1(C)COC(=N1)C1=CN(C)C2=CC(Cl)=C(C)C(O)=C12)C(=O)N[C@@H](CO)C(O)=O; bioactivity: other (radical scavanging); database ids npatlas:NPA01973
JBIR-35: C20H23ClN4O7, 466.1255 Da; SMILES C[C@@H](NC(=O)[C@@]1(C)COC(=N1)C1=CN(C)C2=CC(Cl)=CC(O)=C12)C(=O)N[C@@H](CO)C(O)=O; database ids npatlas:NPA018112